Git1 (GIT ArfGAP 1)
Rattus norvegicus, PhosphoSitePlus regulatory sites

Protein type: GAP; GAP, ARF; Motility/polarity/chemotaxis
UniProt: Q9Z272

Modified sites with a known effect (3):
- Y293 phosphorylation: EELAMDVyDEVDRRE | domain GIT_SHD | function: molecular association, regulation | protein binding: eNOS (induced) | PMID 24764294
- Y330 phosphorylation: FLPVNPEySATRNQG | process: cell growth, induced | PMID 30355914
- Y554 phosphorylation: ELEDDAIySVHVPAG | function: molecular association, regulation | process: cell motility, induced | protein binding: eNOS (induced); PXN (disrupted); Hic-5 (disrupted) | note: phosphorylation-dephosphorylation required for coordinated cell movement, Y545-p was essential for Git1-mediated protrusion activity. | PMID 24764294; 25742295
